Reaction: UDP-alpha-D-galactose:(indol-3-yl)acetyl-myo-inositol 5-O-D-galactosyltransferase
KEGG reaction R04334

Equation:
UDP-alpha-D-galactose + Indole-3-acetyl-myo-inositol <=> UDP + 5-O-(Indol-3-ylacetyl-myo-inositol) D-galactoside

Compounds:
  UDP (C00015, C9H14N2O12P2)
  UDP-alpha-D-galactose (C00052, C15H24N2O17P2)
  Indole-3-acetyl-myo-inositol (C03868, C16H19NO7)
  5-O-(Indol-3-ylacetyl-myo-inositol) D-galactoside (C04695, C22H29NO12)

Substrate-product pairs:
  UDP / UDP-alpha-D-galactose (RC00005)
  Indole-3-acetyl-myo-inositol / 5-O-(Indol-3-ylacetyl-myo-inositol) D-galactoside (RC00049)

Enzymes:
  indolylacetyl-myo-inositol galactosyltransferase (EC 2.4.1.156)

Cross-references:
  RHEA: 21151
